CtsR regulon
Bacillus clausii KSM-K16, RegPrecise 3

Biological process: Heat shock response
Effector: Heat shock
Regulator family: CtsR
Regulator locus tag: ABC0118
Regulog: CtsR - Bacillales
Regulator type: Transcription factor
Regulation mode: repressor
Size: 8 genes in 3 operons
Method: comparative genomics reconstruction; positions are relative to the first gene's start codon

Regulated operons:
- clpP. Site: TTTGACC-(3)-ATTGACC at -87 (score 0.6). Genes: clpP (ABC3026): ATP-dependent Clp protease proteolytic subunit (EC 3.4.21.92).
- clpE. Site: GGTCAAA-(3)-AGTCAAA at -60 (score 8.4). Genes: clpE (ABC3449): ATP-dependent Clp protease (class III stress gene).
- ctsR-mcsA-mcsB-clpC-radA-yacK. Site: AGTCAAA-(3)-AGTCAAA at -90 (score 8.5). Genes: ctsR (ABC0118): Transcriptional repressor of class III stress genes, CtdR fsmily; mcsA (ABC0119): Modulator of heat shock repressor CtsR, McsA; mcsB (ABC0120): Tyrosine kinase McSB, modulator of heat shock repressor CtsR; clpC (ABC0121): class III stress response-related ATPase, AAA+ superfamily; radA (ABC0122): DNA repair protein RadA; yacK (ABC0123): DNA integrity scanning protein DisA.
